ZDB-PUB-190406-11 maternal to zygotic transition
Organism: Danio rerio
Type: Gene Ontology causal activity model
Gene products: dicer1, smarca2

Activities:
1. activity of dicer1 [mutant phenotype: PMID 30948728]
   is causally upstream of heterochromatin formation [mutant phenotype: PMID 30948728]
2. activity of smarca2 [mutant phenotype: PMID 30948728]
   is causally upstream of heterochromatin formation [mutant phenotype: PMID 30948728]
Other statements:
- heterochromatin formation
- molecular_function
- smarca2